Candidate Homo sapiens genes, from OCR of the figure and alias matching: G6PD, PFKM, GAPDH, LDHA

Caption: Glycolysis and pentose phosphate pathway. Catabolically, glycolysis converts glucose to pyruvate ultimately producing lactate, or acetyl-CoA in the TCA cycle for mitochondrial oxidative phosphorylation. Anabolically, glycolysis generates metabolic precursors for serine biosynthesis and supports redox potential and nucleotide biosynthesis via the pentose phosphate pathway. Most leukemias are highly dependent on glycolysis and can be targeted using glycolytic inhibitors.
Paper: Metabolic dependencies and vulnerabilities in leukemia. Marissa Rashkovan, et al. Genes Dev. 2019 Nov 1;33(21-22):1460-1474. PMC6824464, F1
Pathway figure: Glycolysis and pentose phosphate pathway
